# davalintide
Type: peptide

Targets:
1. AMY3 receptor [CALCR|RAMP3] (agonist; pEC50 8.9; human; PMID 26908506)
2. CT receptor [CALCR] (agonist; pEC50 8.3; human; PMID 26908506)